Pathway: LPS lipid A biosynthesis
Organism: Sorangium cellulosum (strain So ce56) (Polyangium cellulosum (strain So ce56))

Class: Bacterial outer membrane biogenesis

Member: Bifunctional protein GlmU, gene glmU (sce5276), UniProt A9FSV7, EC 2.7.7.23, 2.3.1.157
  alpha-D-glucosamine 1-phosphate + acetyl-CoA = N-acetyl-alpha-D-glucosamine 1-phosphate + CoA + H(+) [RHEA:13725]
  N-acetyl-alpha-D-glucosamine 1-phosphate + UTP + H(+) = UDP-N-acetyl-alpha-D-glucosamine + diphosphate [RHEA:13509]
  Cofactors: Mg(2+)
  Location: Cytoplasm
  Function: Catalyzes the last two sequential reactions in the de novo biosynthetic pathway for UDP-N-acetylglucosamine (UDP-GlcNAc). The C-terminal domain catalyzes the transfer of acetyl group from acetyl coenzyme A to glucosamine-1-phosphate (GlcN-1-P) to produce N-acetylglucosamine-1-phosphate (GlcNAc-1-P), which is converted into UDP-GlcNAc by the transfer of uridine 5-monophosphate (from uridine 5-triphosphate), a reaction catalyzed by the N-terminal domain.
  Evidence for the pathway: by sequence model
